Candidate Homo sapiens genes, from OCR of the figure and alias matching: TNF, AN, NOS3, SRC, CASP3, PPARG

Caption: The compound-gene targets-signaling pathway network of the eight phytochemicals related to neuroinflammation. Orange nodes represent each phytochemical candidate, blue nodes refer to potential phytochemical's targets in neuroinflammation, and the green nodes display the signaling pathway. The size of each node represents its degree in the network. The grey connecting lines reflect that each node is interconnected
Paper: Development of Novel Herbal Compound Formulations Targeting Neuroinflammation: Network Pharmacology, Molecular Docking, and Experimental Verification. Yang Liu, et al. Evid Based Complement Alternat Med. 2023;2023(NA). PMC10232107, F2
Pathway figure: Compound-gene targets-signaling pathway network of the eight phytochemicals related to neuroinflammation
